Myoclonic Epilepsies, Progressive
Organism: Homo sapiens
Source: DisGeNet, disease

Members (17):
AFG3L2, ATN1, CERS1, CHD2, CLN6, EPM2A, GOSR2, KCNC1, LMNB2, NEU1, NHLRC1, PRDM8, PRNP, SACS, SERPINI1, TBC1D24, TSC1